Pathway figure: Capsaicin: A Two-Decade Systematic Review of Global Research Output and Recent Advances Against Human Cancer
Paper: Capsaicin: A Two-Decade Systematic Review of Global Research Output and Recent Advances Against Human Cancer. Tomi Lois Adetunji, et al. Front Oncol. 2022;12:908487. PMC9326111, F4
Candidate Mus musculus genes, from OCR of the figure and alias matching: Keap1, 106821731, Nq1

Caption: Antioxidant enzyme pathway regulation by capsaicin.
